9 reactions in ModelSEED biochemistry, ordered through shared intermediates.

1. rxn00256 | acetyl-CoA:oxaloacetate C-acetyltransferase (thioester-hydrolysing) | CoA + H+ + Citrate <=> H2O + Acetyl-CoA + Oxaloacetate | EC 2.3.3.1, 2.3.3.16, 2.3.3.3, 4.1.3.7; dG'0 8.6 +/- 0.5 kcal/mol (openTECR)
2. rxn00799 | (S)-malate hydro-lyase (fumarate-forming) | L-Malate <=> H2O + Fumarate | EC 4.2.1.2; dG'0 0.9 +/- 0.1 kcal/mol (openTECR)
3. rxn20745 | FRD | Fumarate + Menaquinols <=> Succinate + Menaquinones | EC 1.3.5.4
4. rxn27006 | RXNI-3.c | L-Malate + Menaquinones <=> Oxaloacetate + Menaquinols | EC 1.1.5.4
5. rxn00974 | citrate hydro-lyase (cis-aconitate-forming) | Citrate <=> H2O + cis-Aconitate | EC 4.2.1.3, 4.2.1.4; dG'0 1.8 +/- 0.1 kcal/mol (openTECR)
6. rxn15280 | isocitrate hydro-lyase (cis-aconitate-forming) | D-threo-Isocitric acid <=> H2O + cis-Aconitate | EC 4.2.1.3; dG'0 0.4 +/- 0.1 kcal/mol (openTECR)
7. rxn15022 | Isocitrate:NADP+ oxidoreductase (decarboxylating) | NADP + D-threo-Isocitric acid <=> NADPH + CO2 + 2-Oxoglutarate | EC 1.1.1.42
8. rxn17399 | 2-oxoglutarate ferredoxin oxidoreductase | CoA + 2-Oxoglutarate + 2 Oxidized-ferredoxins <=> CO2 + H+ + Succinyl-CoA + 2 Reduced-ferredoxins | EC 1.2.7.3
9. rxn00290 | succinyl-CoA:acetoacetate CoA-transferase | Succinyl-CoA + Acetoacetate <=> Succinate + Acetoacetyl-CoA | EC 2.8.3.5; dG'0 3.2 +/- 0.5 kcal/mol (openTECR)

Name of this MetaCyc pathway: TCA cycle VIII (helicobacter)
Classes: Generation of Precursor Metabolite and Energy
Contained in: TCA cycle